Pathway figure: Neisseria gonorrhoeae host-adaptation and pathogenesis
Paper: Neisseria gonorrhoeae host-adaptation and pathogenesis. Sarah Jane Quillin, et al. Nat Rev Microbiol. 2018 Apr;16(4):226-240. PMC6329377, F4

Caption: a) During infection, both the alternative and classical complement pathways may be activated by N. gonorrhoeae. N. gonorrhoeae binds complement proteins to prevent opsonization and killing by membrane attack complexes, as well as siaylates its LOS to hide from the complement system. N. gonorrhoeae binds host Factor H and C4bp, becoming serum resistant by presenting as ‘self’ and shielding itself from complement recognition,N. gonorrhoeae also binds to the alternative complement pathway receptor CR3 and the receptor for iC3b, a process thought to aid in epithelial cell invasion. N. gonorrhoeae binds C3b through Lipid A on its LOS, rapidly inactivating C3b to iC3b through factor I. b) N. gonorrhoeae is able to survive in and around macrophages and neutrophils during infection, and modulate the immune activating properties of dendritic cells,,,,,,. In macrophages, N. gonorrhoeae is able to survive inside the phagosome and modulate apoptosis and production of inflammatory cytokines . The bacteria polarize macrophages, resulting in macrophages less capable of T cell activation, and similarly, dendritic cells exposed to N. gonorrhoeae are less capable of stimulating T cell proliferation. The interactions of N. gonorrhoeae and neutrophils is complex and is discussed in detail in the text. c) N. gonorrhoeae infection does not generate immunological memory, due to the ability of N. gonorrhoeae to antigenically and phase vary its surface structures including Type IV pili, Opa proteins, and LOS. In addition, N. gonorrhoeae modulates the adaptive immune response by suppressing T helper cell proliferation and subsequent activation through influencing cytokine production,,.
